CATSPER3: pathway-derived functional interactions
Reactome functional interaction network. Organism: Homo sapiens.

CATSPER3 is functionally linked, without direction, to [same complex] CATSPERB, CATSPERD, CATSPERG.